Curated chemical-gene interactions, Comparative Toxicogenomics Database
Organism: Mus musculus

Effects on cell and tissue processes:
- Calcium deficiency inhibits the reaction [the compound results in increased transepithelial transport], in Trachea, Epithelium (PMID 21852683)
- Calcium deficiency inhibits the reaction [[the compound results in increased transepithelial transport] which results in increased transport of Ions], in Trachea, Epithelium (PMID 21852683)
- the compound results in increased transepithelial transport, in Trachea, Epithelium (PMID 21852683)
- [the compound results in increased transepithelial transport] which results in increased transport of Ions, in Trachea, Epithelium (PMID 21852683)

Compound: Dimethylphenylpiperazinium Iodide (MeSH D004246)
